Ortholog: outer membrane protein, multidrug efflux system
KEGG ortholog K18323
Symbol: smeC

Pathways
* Two-component system (map02020)

Functional classification
* KEGG Orthology (KO) > Brite Hierarchies > Protein families: signaling and cellular processes > Transporters
* Transporters > Other transporters > Pores ion channels

Cross-references
* COG: COG1538
* TC: 1.B.17 2.A.6.2.41

References
* Cho HH et al. Expression of Sme efflux pumps and multilocus sequence typing in clinical isolates of Stenotrophomonas maltophilia. Ann Lab Med 32:38-43 (2012) doi:10.3343/alm.2012.32.1.38
* Li XZ et al. SmeC, an outer membrane multidrug efflux protein of Stenotrophomonas maltophilia. Antimicrob Agents Chemother 46:333-43 (2002) doi:10.1128/AAC.46.2.333-343.2002
* Depardieu F et al. Modes and modulations of antibiotic resistance gene expression. Clin Microbiol Rev 20:79-114 (2007) doi:10.1128/CMR.00015-06
